One subsystem of Sco-GEM, a genome-scale metabolic model of Streptomyces coelicolor A3(2): 1 reaction and 1 gene.
The model file names no subsystems; reactions are grouped by the subsystem or pathway that their identifiers have in BiGG, VMH, KEGG or MetaCyc, so a group may be only a fragment of its pathway.

1. Choline dehydrogenase, EC 1.1.99.1
   Choline + FAD → Betaine aldehyde + FADH2  (cytoplasm)
   Genes: SC2A6.14 [SCO4829]

Subsystem: Other function